# Mitochondrial ribonuclease P complex
Organism: Saccharomyces cerevisiae S288C
Complex Portal accession: CPX-1294

Responsible for the 5' endonucleolytic cleavage of precursor tRNAs (pre-tRNAs) to remove approximately 12 leader nucleotides to yield mature tRNAs. The RNA subunit of the mitochondrial RNase P is most probably a catalytically active ribozyme that is capable of both recognizing and cleaving substrates efficiently and accurately. The protein component serves as an absolutely required cofactor.

Gene Ontology: tRNA 5'-leader removal (GO:0001682); mitochondrial ribonuclease P complex (GO:0030678); ribonuclease P activity (GO:0004526); tRNA binding (GO:0000049); mitochondrion (GO:0005739)

Components:
1. RPM2 (Ribonuclease P protein component, mitochondrial, UniProt Q02773)
2. RNA URS00007E9EB6_559292

Evidence: physical interaction evidence used in manual assertion (ECO:0000353); intact:EBI-16416945
References: PMID 27187488